FAM83G (Homo sapiens): relations recorded in PhosphoSitePlus

FAM83G has its phosphorylation controlled by PRKD1 [PMID 18669648, 20097925, 20166139, 21406692, 22424773, 23312004 and 9 more].